Guanidines
Mus musculus, Comparative Toxicogenomics Database, MeSH D006146

Interactions in context:
- Guanidines analog inhibits the reaction [[Lipopolysaccharides co-treated with TNF] results in increased abundance of Nitric Oxide] (PMID 17729120)
- Guanidines inhibits the reaction [Simvastatin promotes the reaction [[Lipopolysaccharides co-treated with TNF] results in increased abundance of Nitric Oxide]] (PMID 17729120)
